Organism: Chlorobium phaeobacteroides (strain BS1)

Member: Fructose-1,6-bisphosphatase class 1, gene fbp (Cphamn1_1796), UniProt B3ELC6, EC 3.1.3.11
  beta-D-fructose 1,6-bisphosphate + H2O = beta-D-fructose 6-phosphate + phosphate [RHEA:11064]
  Cofactors: Mg(2+)
  Location: Cytoplasm
  Evidence for the pathway: by sequence model

Pathway: Calvin cycle (carbohydrate biosynthesis) in Chlorobium phaeobacteroides (strain BS1).
